Organism: Homo sapiens
Source: CollecTRI
Content: signed transcription factor to target gene interactions collected from curated and text-mined resources

Activated targets (7):
- BGLAP (bone gamma-carboxyglutamate protein): GEREDB; PMID 12082094
- BMP2 (bone morphogenetic protein 2): ExTRI (sign from the factor's usual mode); PMID 17293449
- FOXE3 (forkhead box E3): ExTRI, NTNU curated; PMID 16162653
- ID1 (inhibitor of DNA binding 1): GEREDB (sign from the factor's usual mode); PMID 17579118
- ID2 (inhibitor of DNA binding 2): TFactS; PMID 20674548
- MSX1 (msh homeobox 1): ExTRI, NTNU curated; PMID 16101586
- SOST (sclerostin): ExTRI (sign from the factor's usual mode); PMID 21890009

Transcription factor: SMAD9 (SMAD family member 9)
